Reaction: formate + L-methionine = N Formyl L methionine + H2O
Not balanced or not checked.

The same reaction in each source database:
- BiGG: Formate + L-Methionine = H2O H2O + N Formyl L methionine C6H10NO3S

Names: Formylmethionine deformylase; formylmethionine deformylase
EC numbers: 3.5.1.31 (formylmethionine deformylase)
Source identifiers: BiGG FMETDF
MetaNetX MNXR153585
